One subsystem of iEC1368_DH5a, a genome-scale metabolic model of Escherichia coli DH5[alpha]: 4 reactions and 2 genes.
The model file names no subsystems; reactions are grouped by the subsystem or pathway that their identifiers have in BiGG, VMH, KEGG or MetaCyc, so a group may be only a fragment of its pathway.

1. Dihydrouracil dehydrogenase (NADP), EC 1.3.1.2
   H+ + NADPH + Uracil -> 5,6-dihydrouracil + NADP+  (cytosol)
   Genes: PreA [locus_2540]

2. Dihydropyrimidinase (5,6-dihydrouracil), EC 3.5.2.2
   5,6-dihydrouracil + H2O -> N-Carbamoyl-beta-alanine + H+  (cytosol)
   Genes: HyuA [locus_2133]

3. Dihydrothymin dehydrogenase (NADP), EC 1.3.1.2
   H+ + NADPH + Thymine -> 5,6-Dihydrothymine + NADP+  (cytosol)
   Genes: PreA [locus_2540]

4. Dihydropyrimidinase (dihydrothymine), EC 3.5.2.2
   5,6-Dihydrothymine + H2O -> 3-Ureidoisobutyrate + H+  (cytosol)
   Genes: HyuA [locus_2133]

Genes: PreA, HyuA

Subsystem: Pyrimidine catabolism